Metabolic network of P
Killing Two Birds With One Stone – Strain Engineering Facilitates the Development of a Unique Rhamnolipid Production Process. Isabel Bator, et al. Front Bioeng Biotechnol. 2020;8:899. PMC7427536, F3

The metabolic network of P. putida KT2440. (A) Enzymatic steps of ethanol utilization. (B) Central carbon metabolism of P. putida KT2440 based on with the native ethanol utilization pathway and the heterologous mono-rhamnolipid production pathway. Bold arrows indicate the recombinant enzymatic steps toward mono-rhamnolipid production. pedH, quinoprotein ethanol dehydrogenase; adh, alcohol dehydrogenase; aldB, aldehyde dehydrogenase; acsA, acetyl-CoA synthetase; AMP, adenosine monophosphate; ADP, adenosine diphosphate; ATP, adenosine triphosphate; NAD+, nicotinamide adenine dinucleotide; NADH, reduced nicotinamide adenine dinucleotide; PQQ, pyrroloquinoline quinone; PQQH2, reduced pyrroloquinoline quinone.
